Amyloid_fibril_formation
Type: phenotype
Organism: Homo sapiens
Identifier: SIGNOR-PH59

Curated causal relations that act on it:
1. APP (Amyloid-beta precursor protein) up-regulates Amyloid_fibril_formation (phenotype) (indirect).
  Evidence (PMID 11578751; Homo sapiens): Neurodegeneration in Alzheimer's disease is a pathologic condition of cells rather than an accelerated way of aging. The senile plaques are generated by a deposition in the human brain of fibrils of the β-amyloid peptide (Aβ), a fragment derived from the proteolytic processing of the amyloid precursor protein (APP). Tau protein is the major component of paired helical filaments (PHFs), which form a compact filamentous network described as neurofibrillary tangles (NFTs).